# 3-Methoxyestriol
KEGG compound C15216
Also called: Estriol 3-methyl ether; 3-Methoxyestra-1,3,5(10)-triene-16alpha,17beta-diol

Properties:
  Formula: C19H26O3
  Exact mass: 302.1882
  Mol weight: 302.41

Cross-references:
  CAS: 1474-53-9
  PubChem: 17396213
  NIKKAJI: J131.386J
